Pathway: ADP-L-glycero-beta-D-manno-heptose biosynthesis
Organism: Marinobacter nauticus (strain ATCC 700491 / DSM 11845 / VT8) (Marinobacter aquaeolei)

Class: Nucleotide-sugar biosynthesis

Sub-pathway: ADP-L-glycero-beta-D-manno-heptose from D-glycero-beta-D-manno-heptose 7-phosphate
Step 1 of 4: Bifunctional protein HldE, gene hldE (Maqu_0786), UniProt A1TYR4, EC 2.7.1.167, 2.7.7.70
  D-glycero-beta-D-manno-heptose 7-phosphate + ATP = D-glycero-beta-D-manno-heptose 1,7-bisphosphate + ADP + H(+) [RHEA:27473]
  D-glycero-beta-D-manno-heptose 1-phosphate + ATP + H(+) = ADP-D-glycero-beta-D-manno-heptose + diphosphate [RHEA:27465]
  Function: Catalyzes the phosphorylation of D-glycero-D-manno-heptose 7-phosphate at the C-1 position to selectively form D-glycero-beta-D-manno-heptose-1,7-bisphosphate.
  Function: Catalyzes the ADP transfer from ATP to D-glycero-beta-D-manno-heptose 1-phosphate, yielding ADP-D-glycero-beta-D-manno-heptose.
  Evidence for the pathway: by sequence model
Step 3 of 4: Bifunctional protein HldE, gene hldE (Maqu_0786), UniProt A1TYR4, EC 2.7.1.167, 2.7.7.70
  D-glycero-beta-D-manno-heptose 7-phosphate + ATP = D-glycero-beta-D-manno-heptose 1,7-bisphosphate + ADP + H(+) [RHEA:27473]
  D-glycero-beta-D-manno-heptose 1-phosphate + ATP + H(+) = ADP-D-glycero-beta-D-manno-heptose + diphosphate [RHEA:27465]
  Evidence for the pathway: by sequence model
Step 4 of 4: ADP-L-glycero-D-manno-heptose-6-epimerase, gene hldD (Maqu_0788), UniProt A1TYR6, EC 5.1.3.20
  ADP-D-glycero-beta-D-manno-heptose = ADP-L-glycero-beta-D-manno-heptose [RHEA:17577]
  Cofactors: NADP(+)
  Function: Catalyzes the interconversion between ADP-D-glycero-beta-D-manno-heptose and ADP-L-glycero-beta-D-manno-heptose via an epimerization at carbon 6 of the heptose.
  Evidence for the pathway: by sequence model
